Organism: Escherichia coli K-12
Assembly: Heterotetramer

Components:
tetra-mu3-sulfido-tetrairon (CHEBI:49883), 4 copies
preA (NAD-dependent dihydropyrimidine dehydrogenase subunit PreA, UniProt P25889), 2 copies
preT (NAD-dependent dihydropyrimidine dehydrogenase subunit PreT, UniProt P76440), 2 copies

EC: 1.3.1.1
Rhea reactions: RHEA:28793, RHEA:20191
Evidence: physical interaction evidence used in manual assertion (ECO:0000353); intact:EBI-907015

Complex: NAD-dependent dihydropyrimidine dehydrogenase complex
Complex Portal accession: CPX-5561
Also called: PreaT complex; DPD complex

Enzyme of the reductive pyrimidine catabolic pathway. Catalyzes the NADPH-dependent reduction of uracil and thymine to 5,6-dihydro derivatives, enabling uracil and thymine to be used as nitrogen and carbon sources for growth.

Gene Ontology: uracil binding (GO:0002058); dihydrouracil dehydrogenase (NAD+) activity (GO:0004159); NADH binding (GO:0070404); thymine catabolic process (GO:0006210); uracil catabolic process (GO:0006212); oxidoreductase complex (GO:1990204)